One subsystem of Chang2011_MetabolicNetworkReconstruction_ChlamydomonasReinhardtii (BioModels MODEL1106200000), a genome-scale metabolic model of Chlamydomonas reinhardtii: 18 reactions and 12 genes.

1. 10-Formyltetrahydrofolate:L-glutamate ligase (ADP-forming), EC 6.3.2.17
   10-Formyltetrahydrofolate + ATP + L-Glutamate -> 10-Formyltetrahydrofolyl L-glutamate + ADP + Phosphate  (mitochondria)
   Genes: CRv4_Au5.s5.g12128.t1

2. chorismate:L-glutamine aminotransferase, EC 2.6.1.85
   chorismate + L-Glutamine -> 4-Amino-4-deoxychorismate + L-Glutamate  (cytosol)
   Genes: CRv4_Au5.s14.g5467.t1 and CRv4_Au5.s3.g10774.t1

3. 4-amino-4-deoxychorismate pyruvate-lyase, EC 4.1.3.38
   4-Amino-4-deoxychorismate -> 4-Aminobenzoate + H+ + Pyruvate  (cytosol)
   Genes: CRv4_Au5.s13.g4594.t1

4. 2-Amino-4-hydroxy-6-hydroxymethyl-7,8-dihydropteridine:4-aminobenzoate 2-amino-4-hydroxydihydropteridine-6-methenyltransferase
   2-Amino-4-hydroxy-6-hydroxymethyl-7,8-dihydropteridine + 4-Aminobenzoate -> Dihydropteroate + H2O  (cytosol)
   Genes: CRv4_Au5.s10.g221.t1

5. 7,8-dihydropteroate:L-glutamate ligase (ADP-forming), EC 6.3.2.12, 6.3.2.17
   ATP + Dihydropteroate + L-Glutamate -> ADP + 7,8-Dihydrofolate + H+ + Phosphate  (cytosol)
   Genes: CRv4_Au5.s3.g10685.t1

6. 2-Amino-4-hydroxy-6-hydroxymethyl-7,8-dihydropteridine-diphosphate:4-aminobenzoate 2-amino-4-hydroxydihydropteridine-6-methenyltransferase, EC 2.5.1.15
   2-Amino-7,8-dihydro-4-hydroxy-6-(diphosphooxymethyl)pteridine + 4-Aminobenzoate -> Dihydropteroate + H+ + Diphosphate  (cytosol)
   Genes: CRv4_Au5.s10.g221.t1

7. 10-Formyltetrahydrofolate:L-glutamate ligase (ADP-forming), EC 6.3.2.17
   10-Formyltetrahydrofolate + ATP + L-Glutamate -> 10-Formyltetrahydrofolyl L-glutamate + ADP + Phosphate  (cytosol)
   Genes: CRv4_Au5.s3.g10685.t1

8. Tetrahydrofolate:L-glutamate gamma-ligase (ADP-forming), EC 6.3.2.17
   ATP + L-Glutamate + 5,6,7,8-Tetrahydrofolate -> ADP + Phosphate + Tetrahydrofolyl-[Glu](2)  (cytosol)
   Genes: CRv4_Au5.s3.g10685.t1

9. gamma-glutamyl hydrolase, EC 3.4.17.11
   H2O + Tetrahydrofolyl-[Glu](2) -> L-Glutamate + H+ + 5,6,7,8-Tetrahydrofolate  (cytosol)
   Genes: CRv4_Au5.s6.g12899.t1

10. Dihydrofolate:NAD+ oxidoreductase, EC 1.5.1.3
   Folate + H+ + NADH -> 7,8-Dihydrofolate + NAD+  (cytosol)
   Genes: CRv4_Au5.s17.g7362.t1

11. GTP 7,8-8,9-dihydrolase, EC 3.5.4.16
   GTP + H2O -> 2-Amino-4-hydroxy-6-(erythro-1,2,3-trihydroxypropyl)dihydropteridinetriphosphate + Formate + 2 H+  (cytosol)
   Genes: CRv4_Au5.s2.g9395.t1

12. 2-Amino-4-hydroxy-6-(erythro-1,2,3-trihydroxypropyl) dihydropteridine triphosphate phosphohydrolase (alkaline optimum), EC 3.1.3.1
   2-Amino-4-hydroxy-6-(erythro-1,2,3-trihydroxypropyl)dihydropteridinetriphosphate + 3 H2O -> 2-Amino-4-hydroxy-6-(D-erythro-1,2,3-trihydroxypropyl)-7,8-dihydropteridine + H+ + 3 Phosphate  (cytosol)
   Genes: CRv4_Au5.s5.g12143.t1

13. 2-Amino-4-hydroxy-6-(D-erythro-1,2,3-trihydroxypropyl)-7,8-dihydropteridine glycolaldehyde-lyase
   2-Amino-4-hydroxy-6-(D-erythro-1,2,3-trihydroxypropyl)-7,8-dihydropteridine <-> 2-Amino-4-hydroxy-6-hydroxymethyl-7,8-dihydropteridine + Glycolaldehyde  (cytosol)
   Genes: CRv4_Au5.s2.g8749.t1

14. ATP:2-amino-4-hydroxy-6-hydroxymethyl-7,8-dihydropteridine 6'-pyrophosphotransferase
   2-Amino-4-hydroxy-6-hydroxymethyl-7,8-dihydropteridine + ATP -> 2-Amino-7,8-dihydro-4-hydroxy-6-(diphosphooxymethyl)pteridine + AMP  (cytosol)
   Genes: CRv4_Au5.s2.g9395.t1

15. Dihydroneopterin triphosphate pyrophosphatase, EC 3.6.1.67
   2-Amino-4-hydroxy-6-(erythro-1,2,3-trihydroxypropyl)dihydropteridinetriphosphate + H2O -> Dihydroneopterin phosphate + Diphosphate  (cytosol)
   Genes: CRv4_Au5.s3.g10835.t1

16. Dihydroneopterin monophosphate dephosphorylase, EC 3.6.1, 3.6.1.-
   Dihydroneopterin phosphate + H2O -> 2-Amino-4-hydroxy-6-(D-erythro-1,2,3-trihydroxypropyl)-7,8-dihydropteridine + Phosphate  (cytosol)
   Genes: CRv4_Au5.s3.g10835.t1

17. 5,6,7,8-Tetrahydrofolate:NAD+ oxidoreductase, EC 1.5.1.3
   Folate + 2 H+ + 2 NADH -> 2 NAD+ + 5,6,7,8-Tetrahydrofolate  (cytosol)
   Genes: CRv4_Au5.s17.g7362.t1

18. 5,6,7,8-Tetrahydrofolate:NADP+ oxidoreductase, EC 1.5.1.3
   Folate + 2 H+ + 2 NADPH -> 2 NADP+ + 5,6,7,8-Tetrahydrofolate  (cytosol)
   Genes: CRv4_Au5.s17.g7362.t1

Genes: CRv4_Au5.s3.g10685.t1, CRv4_Au5.s5.g12128.t1, CRv4_Au5.s13.g4594.t1, CRv4_Au5.s14.g5467.t1, CRv4_Au5.s3.g10774.t1, CRv4_Au5.s5.g12143.t1, CRv4_Au5.s17.g7362.t1, CRv4_Au5.s2.g8749.t1, CRv4_Au5.s10.g221.t1, CRv4_Au5.s3.g10835.t1, CRv4_Au5.s2.g9395.t1, CRv4_Au5.s6.g12899.t1

Subsystem: Folate biosynthesis